Relations of Homo sapiens TENT4A in Comparative Toxicogenomics Database, through Pathway Commons
Gene-to-gene relations here were derived automatically, often by joining two papers through a shared chemical. They need not mean that one gene acts on the other.

TENT4A has its state changed by CYP2A6 [PMID 23825647].
TENT4A is affected by 2-palmitoylglycerol [PMID 37199045]; Nicotine [PMID 23825647]; Vitamin E [PMID 19244175]; aflatoxin B1 [PMID 27153756]; aristolochic acid A [PMID 33212167]; atrazine [PMID 22378314]; benzo[a]pyrene [PMID 27901495]; benzo[a]pyrene diol epoxide I [PMID 19150397]; bisphenol A [PMID 31601247, 36232920]; cadmium atom [PMID 35301059]; cisplatin [PMID 27594783]; cobalt dichloride [PMID 19376846]; coumestrol [PMID 19167446]; crotonaldehyde [PMID 20471460]; cyclosporin A [PMID 20106945]; dicrotophos [PMID 28302478]; diethyl maleate [PMID 33545341]; doxorubicin [PMID 29803840]; nickel atom [PMID 19031421]; paracetamol [PMID 21420995]; sunitinib [PMID 31533062]; valproic acid [PMID 29154799].